L-tryptophan biosynthesis in Pyrococcus horikoshii (strain ATCC 700860 / DSM 12428 / JCM 9974 / NBRC 100139 / OT-3)

Class: Amino-acid biosynthesis

Sub-pathway: L-tryptophan from chorismate
Step 5 of 5: Tryptophan synthase beta chain, gene trpB (PH1583), UniProt O59265, EC 4.2.1.20
  (1S,2R)-1-C-(indol-3-yl)glycerol 3-phosphate + L-serine = D-glyceraldehyde 3-phosphate + L-tryptophan + H2O [RHEA:10532]
  Cofactors: pyridoxal 5'-phosphate
